N,1-dihexadecanoyl-sn-glycero-3-phosphoethanolamine (cpd41410) in ModelSEED biochemistry

formula C37H73NO8P, charge -1; SMILES CCCCCCCCCCCCCCCC(=O)NCCOP(=O)([O-])OC[C@H](O)COC(=O)CCCCCCCCCCCCCCC; InChIKey VXNFVSFEDKCAHO-PGUFJCEWSA-M

Synonyms: 2-(hexadecanoylamino)ethyl (2R)-3-(hexadecanoyloxy)-2-hydroxypropyl phosphate; N,1-dihexadecanoyl-sn-glycero-3-phosphoethanolamine(1-)

ChEBI 85335

Formed in:
- H2O + N,1-dihexadecanoyl-2-(9Z,12Z-octadecadienoyl)-sn-glycero-3-phosphoethanolamine => H+ + Linoleate + N,1-dihexadecanoyl-sn-glycero-3-phosphoethanolamine (rxn54093)
Consumed in:
- H2O + N,1-dihexadecanoyl-sn-glycero-3-phosphoethanolamine <=> H+ + 1-Palmitoylglycerol 3-phosphate + Palmidrol (rxn52116)